Reaction: (-)-spiroviolene + diphosphate = (2E,6E,10E)-geranylgeranyl diphosphate
Mass and charge balanced.

The same reaction in each source database:
- Rhea: (2E,6E,10E)-geranylgeranyl diphosphate = (-)-spiroviolene + diphosphate

Names: (-)-spiroviolene synthase
EC numbers: 4.2.3.158 ((-)-spiroviolene synthase)
Source identifiers: Rhea 53620
MetaNetX MNXR192523
